Molecular mechanisms underlying Beta-cryptoxanthin inhibits A7-nAChR, thereby leading to the inhibition of lung cancer progression and metastasis
Mechanistic understanding of β-cryptoxanthin and lycopene in cancer prevention in animal models. Ji Ye Lim, et al. Biochim Biophys Acta Mol Cell Biol Lipids. ;1865(11):158652-158652. PMC7415495, F6

The binding of nicotine and NNK, a tobacco carcinogen derived from nictine to α7-nAChR might induce the formation of an oligomeric complex, including Src, β-arrestin, and α7-nAChR. This can lead to the elevation of cytosolic calcium influx and activation of the MEK/ERK signaling pathway, thereby promoting lung cancer proliferation. Nicotine also phosphorylates VEGFR2, which in turn increases COX and induces MMPs, which can cause cancer cell invasion. Nicotine can activate NF-κB by activation of the PI3K/Akt pathway, which may increase inflammation, survival, and proliferation. β-Cryptoxanthin inhibits lung cancer progression and metastasis by inhibiting α7-nAChR in mice. α7-nAChR, α7 nicotinic acetylcholine receptor; BCO1, β-carotene 15,15’-dioxygenase; BCO2, β-carotene 9’,10’-oxygenase; COX2, cyclooxygenase2; MMP, matrix metallopeptidase; VEGF, vascular endothelial growth factor; VEGFR, vascular endothelial growth factor receptor.

Automatic matches of the figure's words to Homo sapiens gene names (unchecked): BAD, BAX, MT-CO2, MMP9, MMP2, MMP12
